Pathway figure: Gene network of the yeast data related to the cell cycle pathway via the JMCCM
Paper: Variable Selection and Joint Estimation of Mean and Covariance Models with an Application to eQTL Data. JungJun Lee, et al. Comput Math Methods Med. 2018;2018:4626307. PMC6036858, F2
Automatic matches of the figure's words to Homo sapiens gene names (unchecked): CLN3, MCM4, ORC3, MCM7, MCM3, APC2, CDC20, DBF4, MCM6, MCM5

Caption: The gene network of the yeast data related to the cell cycle pathway via the JMCCM.
